2-chloro-N(6)cyclopentyladenosine
organism not stated, Comparative Toxicogenomics Database, MeSH C058394

Interactions in context:
- 2-chloro-N(6)cyclopentyladenosine binds to and results in increased activity of ADORA1 protein (PMID 8246158)
